Protein: Abhd5 (abhydrolase domain containing 5)
Organism: Mus musculus
Source: PhosphoSitePlus regulatory sites
Protein type: EC 2.3.1.51; Lipase; Transferase
UniProt: Q9DBL9

Modified sites with a known effect (1):
- S239 phosphorylation: PDFKRKYsSMFEDDT | function: intracellular localization | note: PKA-mediated phosphorylation of CGI-58 (ABHD5) leads to CGI-58 dispersion into the cytoplasm. | PMID 25421061
